Protein-lysine 6-oxidase (gene LOX, UniProt P33072, BMDBP00659)

Organism: Bos taurus
Type: enzyme
EC: 1.4.3.13
General function: Involved in copper ion binding
Specific function: Responsible for the post-translational oxidative deamination of peptidyl lysine residues in precursors to fibrous collagen and elastin. Regulator of Ras expression. May play a role in tumor suppression. Plays a role in the aortic wall architecture (By similarity).

Associated metabolites:
L-Lysine; Copper